Organism: Thiobacillus denitrificans (strain ATCC 25259 / T1)

Sub-pathway: CMP-3-deoxy-D-manno-octulosonate from 3-deoxy-D-manno-octulosonate and CTP
Step 1 of 1: 3-deoxy-manno-octulosonate cytidylyltransferase, gene kdsB (Tbd_1505), UniProt Q3SIR7, EC 2.7.7.38
  3-deoxy-alpha-D-manno-oct-2-ulosonate + CTP = CMP-3-deoxy-beta-D-manno-octulosonate + diphosphate [RHEA:23448]
  Location: Cytoplasm
  Evidence for the pathway: by sequence model

Pathway: CMP-3-deoxy-D-manno-octulosonate biosynthesis (nucleotide-sugar biosynthesis) in Thiobacillus denitrificans (strain ATCC 25259 / T1).
